Organisms with evidence: Arabidopsis thaliana
Source: PlantCyc 17.0

Reactions in order:
1. ATP + L-methionine + H2O => S-adenosyl-L-methionine + phosphate + pyrophosphate (EC 2.5.1.6)
   enzyme: S-adenosyl-L-methionine synthetase [Oryza], encoded by pOS-SAMS2; evidence: PMID 9375784. Note: A cDNA clone was isolated from rice seedling. Total RNAs isolated from leaves, stems and roots of light grown 2 week old rice seedlings and probed with 32P labelled OSSAMS2 fragment. The OSSAMS2 gene was expressed in all parts of the seedling except green leaves.
   enzyme: S-adenosylmethionine synthetase [Catharanthus roseus], encoded by SAMS1; activated by ammonium, K+; inhibited by ADP, S-adenosyl-L-methionine, CTP, triphosphate, L-ethionine, GTP, phosphate, pyrophosphate; evidence: PMID 9037140. Note: SAM synthetase is encoded by a small gene family of three members in C. roseus. The three genes are differentially expressed in seedlings, and in cell cultures treated with salt stress, nutrient stress and fungal elicitor. The three isoenzymes however have similar properties such as subcellular location, protein size, Kms for substrates, optimum pH and temperature, dependence on cations, inhibition by end products and other metabolites.
   enzyme: methionine adenosyltransferase [Arabidopsis thaliana], gene not recorded; evidence: PMID 2535470. Note: The predicted protein from gene SAM-1 is highly similar to E.coli and yeast AdoMet synthetase. The expression pattern of SAM-1 in Arabidopsis correlates well with AdoMet synthetase activity. Study of AdoMet synthetase in barley and pea indicates a requirement for Mg2+ and a monovalent cation for enzyme activity. In plants, AdoMet synthetase is feedback inhibited by S-adenosylmethionine (SAM).
2. S-adenosyl-L-homocysteine + a methylated methyl acceptor + H+ <=> S-adenosyl-L-methionine + a demethylated methyl acceptor (EC 2.1.1)
   no enzyme is linked to this step in the database
3. S-adenosyl-L-homocysteine + H2O => L-homocysteine + adenosine (EC 3.13.2.1)
   enzyme: S-adenosylhomocysteine hydrolase [Lupinus luteus], gene not recorded; inhibited by N-ethylmaleimide (irreversible), inosine, adenosine, L-homocysteine, p-hydroxymercuribenzoate (irreversible); evidence: PMID 11732617. Note: The enzyme was purified to homogeneity from yellow lupin. Only the dimeric form of the enzyme is active. Intact -SH groups are essential for enzyme activity since treatment with anti-sulfhydryl reagents such as p-hydroxymercuribenzoate or N-ethylmaleimide completely abolished the enzyme activity. The reaction is reversible and that the equilibrium favors the synthesis of SAH. It was calculated that the synthesis of SAH is 60 times faster than the hydrolysis of SAH. The hydrolysis products of SAH are inhibitory to the hydrolysis reaction. Two cDNA sequences were later isolated from yellow lupin.
   enzyme: S-adenosylhomocysteine hydrolase [Catharanthus roseus], encoded by SAHH
   enzyme: adenosylhomocysteinase [Arabidopsis thaliana], encoded by AT4G13940

Genes (4): pOS-SAMS2, SAMS1, SAHH, AT4G13940

Pathway name: L-methionine degradation I (to L-homocysteine)

Identifier: METHIONINE-DEG1-PWY
Pathway class: L-methionine Degradation
Expected taxonomic range: Archaea; Bacteria; Eukaryota
References: PMID 3309559, 15539209

Summary:
In the degradation pathway shown here, L-methionine is first metabolized toS-adenosyl-L-methionine (SAM), a compound that mediates most biological methylations. In the second reaction, the S-methyl group is transferred to other acceptors in a transmethylation step. The product, S-adenosyl-L-homocysteine, is then hydrolyzed to L-homocysteine and adenosine. L-homocysteine is a branch point. In rats and humans approximately half of the homocysteine formed is remethylated back to methionine via two salvage pathways, one involving methionine synthase (EC 2.1.1.13), and the other involving betaine-homocysteine S-methyltransferase (EC 2.1.1.5) (see methionine salvage II (mammalia)). The remainder of the homocysteine is degraded further. The first step is the condensation with serine to form L-cystathionine. cystathionine γ-lyase catalyzes cleavage of the C-γ-S bond of L-cystathionine, yielding L-cysteine, 2-oxobutanoate and ammonia in a transsulfuration reaction (see cysteine biosynthesis/homocysteine degradation) [PMID 3309559, 15539209].
